egf signaling pathway

Organism: Homo sapiens
Source: BioCarta (as imported by the Pathway Interaction Database) egfpathway

Steps (the source gives no order; links and order are inferred where one step's product is used by another):

(1) Complex assembly
Reaction: ERBB1 (EGFR) [plasma membrane] + EGF [extracellular region] -> EGF/EGF-R
Where:
  EGF/EGF-R = complex of ERBB1 (EGFR), EGF
Leads to: step 15, step 10, step 16, step 23, step 24, step 2, step 3

(2)
Reaction: RASGAP (RASA1) -> RASGAP (RASA1) {active}
Enzyme or catalyst: EGF/EGF-R
Leads to: step 5

(3)
Reaction: SHC/GRB2/SOS-1 -> SHC/GRB2/SOS-1 {active}
Enzyme or catalyst: EGF/EGF-R
Where:
  SHC/GRB2/SOS-1 = complex of GRB2, SHC (SHC1), Sos1
  SHC/GRB2/SOS-1 {active} = complex of GRB2, SHC (SHC1), Sos1
Leads to: step 4

(4)
Reaction: RAS (HRAS) + guanosine 5`-triphosphate -> RAS (HRAS) {active} + nucleoside diphosphate
Enzyme or catalyst: SHC/GRB2/SOS-1 {active}
Leads to: step 5, step 6

(5)
Reaction: RAS (HRAS) {active} -> RAS (HRAS)
Enzyme or catalyst: RASGAP (RASA1) {active}
Leads to: step 4

(6)
Reaction: MEKK1 (MAP3K1) -> MEKK1 (MAP3K1) {active}
Enzyme or catalyst: RAS (HRAS) {active}
Leads to: step 9, step 7

(7)
Reaction: MKK4 (MAP2K4) -> MKK4 (MAP2K4) {active}
Enzyme or catalyst: MEKK1 (MAP3K1) {active}
Leads to: step 8

(8)
Reaction: JNK (MAPK8) -> JNK (MAPK8) {active}
Enzyme or catalyst: MKK4 (MAP2K4) {active}

(9)
Reaction: MEK1 (MAP2K1) -> MEK1 (MAP2K1) {active}
Enzyme or catalyst: MEKK1 (MAP3K1) {active}

(10)
Reaction: PLC-gamma (PLCG1) -> PLC-gamma (PLCG1) {active}
Enzyme or catalyst: EGF/EGF-R
Leads to: step 11

(11)
Reaction: PIP2 -> IP3 + DAG
Enzyme or catalyst: PLC-gamma (PLCG1) {active}
Leads to: step 13, step 12

(12) Transport
Reaction: calcium -> calcium [cytoplasm]
Enzyme or catalyst: IP3
Leads to: step 13

(13)
Reaction: PKC -> PKC {active}
Enzyme or catalyst: calcium [cytoplasm] | DAG
Where:
  PKC = any of PKC-alpha (PRKCA), PKC-beta (PRKCB)
  PKC {active} = any of PKC-alpha (PRKCA), PKC-beta (PRKCB)
Leads to: step 14

(14)
Reaction: ELK-1 (ELK1) -> ELK-1 (ELK1) {active}
Compartment: nucleus
Enzyme or catalyst: PKC {active}

(15)
Reaction: STAT1 -> STAT1 {active}
Enzyme or catalyst: EGF/EGF-R
Leads to: step 20

(16)
Reaction: STAT3 -> STAT3 {active}
Enzyme or catalyst: EGF/EGF-R
Leads to: step 17, step 20

(17) Complex assembly
Reaction: 2 STAT3 {active} -> STAT3/STAT3 {active} [cytoplasm]
Where:
  STAT3/STAT3 {active} = complex of 2 STAT3 {active}
Leads to: step 18

(18) Transport
Reaction: STAT3/STAT3 {active} [cytoplasm] -> STAT3/STAT3 {active} [nucleus]
Leads to: step 19

(19) Gene expression
Activated by: STAT3/STAT3 {active} [nucleus]

(20) Complex assembly
Reaction: STAT3 {active} + STAT1 {active} -> STAT1/STAT3 {active} [cytoplasm]
Where:
  STAT1/STAT3 {active} = complex of STAT3, STAT1
Leads to: step 21

(21) Transport
Reaction: STAT1/STAT3 {active} [cytoplasm] -> STAT1/STAT3 {active} [nucleus]
Leads to: step 22

(22) Gene expression
Activated by: STAT1/STAT3 {active} [nucleus]

(23)
Reaction: PI3K -> PI3K {active}
Enzyme or catalyst: EGF/EGF-R
Where:
  PI3K = complex of PI3K regulatory subunit polypeptide 1 (PIK3R1), phosphatidylinositol-4,5-bisphosphate 3-kinase (PIK3CA)
  PI3K {active} = complex of PI3K regulatory subunit polypeptide 1 (PIK3R1), phosphatidylinositol-4,5-bisphosphate 3-kinase (PIK3CA)

(24)
Reaction: JAK1 -> JAK1 {active}
Enzyme or catalyst: EGF/EGF-R

Participating genes (20): EGF, EGFR, ELK1, GRB2, HRAS, JAK1, MAP2K1, MAP2K4, MAP3K1, MAPK8, PIK3CA, PIK3R1, PLCG1, PRKCA, PRKCB, RASA1, SHC1, SOS1, STAT1, STAT3